Caption: We have previously shown that ICP10PK activates Ras by phosphorylation (inactivation) of the negative regulatory GTPase Ras-GAP (), as well as recruitment of the Grb2/Sos complex () and it, in turn, activates the Raf-1/MEK/ERK downstream pathway components (, ; ). Our present findings indicate that ICP10PK can also activate the adenylate cyclase/PKA pathway, which converges with MEK on ERK activation. This results in Bag-1 and Bcl-2 stabilization and Bad phosphorylation (inhibition) leading to inhibition of caspase-3 activation. In addition, ERK activation causes XIAP upregulation and Smac/DIABLO downregulation through XIAP-mediated proteosomal degradation. XIAP upregulation and Smac/DIABLO downregulation inhibit the activity of cleaved (activated) caspase-3. The outcome is apoptosis inhibition. The dotted lines represent the hypothetical involvement of AP-1, upregulated/activated by ICP10PK through the activation of the Ras/Raf-1/MEK/ERK pathway (; ) in AC upregulation directly, or through PAC1.
Paper: The herpes simplex virus type 2 gene ICP10PK protects from apoptosis caused by NGF deprivation through inhibition of caspase-3 activation and XIAP upregulation. Samantha Q. Wales, et al. J Neurochem. ;103(1):365-379. PMC2643298, F11
Pathway figure: Herpes simplex virus type 2 gene ICP10PK protects from apoptosis caused by NGF deprivation through inhibition of caspase-3 activation and XIAP upregulation
